Reaction: D-Galactose + Monogalactosyldiacylglycerol (1-(9Z,12Z)-octadecadienoyl,2-(7Z,10Z)-hexadecadienoyl, 18:2(9Z,12Z)/16:2(7Z,10Z)) = Digalactosyldiacylglycerol (1-(9Z,12Z)-octadecadienoyl,2-(7Z,10Z)-hexadecadienoyl, 18:2(9Z,12Z)/16:2(7Z,10Z)) + H2O
Not balanced or not checked.
Compounds:
- D-Galactose (MNXM1364488; biggM:gal), C6H12O6, charge 0, SMILES OC[C@H]1O[C@H](O)[C@H](O)[C@@H](O)[C@H]1O
- Monogalactosyldiacylglycerol (1-(9Z,12Z)-octadecadienoyl,2-(7Z,10Z)-hexadecadienoyl, 18:2(9Z,12Z)/16:2(7Z,10Z)) (MNXM145909; biggM:mgdg1829Z12Z1627Z10Z)
- Digalactosyldiacylglycerol (1-(9Z,12Z)-octadecadienoyl,2-(7Z,10Z)-hexadecadienoyl, 18:2(9Z,12Z)/16:2(7Z,10Z)) (MNXM145899; biggM:dgdg1829Z12Z1627Z10Z)
- H2O (WATER; mnx:WATER), H2O, charge 0, SMILES [H]O[H]

The same reaction in each source database:
- BiGG: D-Galactose + Monogalactosyldiacylglycerol (1-(9Z,12Z)-octadecadienoyl,2-(7Z,10Z)-hexadecadienoyl, 18:2(9Z,12Z)/16:2(7Z,10Z)) = Digalactosyldiacylglycerol (1-(9Z,12Z)-octadecadienoyl,2-(7Z,10Z)-hexadecadienoyl, 18:2(9Z,12Z)/16:2(7Z,10Z)) + H2O H2O

Names: Digalactosyl-diacylglycerol galactohydrolase (18:2(9Z,12Z)/16:2(7Z,10))

Source identifiers: BiGG DGDGGH1829Z12Z1627Z10Z
MetaNetX MNXR97288
